The IKB kinase complex in NFKB regulation and beyond
The IκB kinase complex in NF-κB regulation and beyond. Michael Hinz, et al. EMBO Rep. 2014 Jan;15(1):46-61. PMC4303448, F1

The activation of a cell surface receptor induces the recruitment and oligomerization of adapter proteins and E3 ligases, such as TRAF6 or LUBAC, which in turn synthesize non-degradative Ub chains (K11, K63, and M1) attached to various adaptor proteins, or to themselves. Subsequently, TAK1 and IKK complexes are recruited to upstream ubiquitin polymers through ubiquitin-binding domains. After IKK complex recruitment, NEMO is modified with poly- and mono-ubiquitin, and IKKs are phosphorylated in their T-loop either by TAK1 or through trans-autophosphorylation. IKK activation results in phosphorylation of IκB and p65. IκB phosphorylation leads to its ubiquitin-mediated proteasomal degradation, enabling NF-κB dimers translocation to the nucleus, where they bind to DNA and induce transcription. In addition, IKKs phosphorylate a variety of other substrates, resulting in crosstalk with other, NF-κB independent regulatory systems in the cytoplasm and the nucleus (Table).

Automatic matches of the figure's words to Homo sapiens gene names (unchecked): TAB2, TAB1, IK
